Automatic matches of the figure's words to Homo sapiens gene names (unchecked): APP, CAT, BAX, BAD

Caption: Schematic representation of ASS234 targets involved in AD pathogenesis. ASS234 forms a N5 flavin adduct (like clorgyline) with MAO A and it is able to block AChE-induced Aβ aggregation. ASS234 shows antioxidant and anti-apoptotic properties and it is able to induce neuroprotection through the Wnt pathway. ASS234 also shows less toxicity than donepezil in HepG2 cells (With permission of Bolea et al., ).
Paper: Multi-Target Directed Donepezil-Like Ligands for Alzheimer's Disease. Mercedes Unzeta, et al. Front Neurosci. 2016;10:205. PMC4879129, F8
Pathway figure: ASS234 targets involved in AD pathogenesis
